Ortholog: cytolethal distending toxin subunit B
KEGG ortholog K11014
Symbol: cdtB

Pathways:
Salmonella infection (map05132)

Modules:
Salmonella enterica pathogenicity signature, typhoid toxin (M00856)

Functional classification:
KEGG Orthology (KO) > Brite Hierarchies > Protein families: signaling and cellular processes > Bacterial toxins
Bacterial toxins > Type III toxins: Intracellular toxins > Others > Cytolethal distending toxin
Bacterial toxins > Type III toxins: Intracellular toxins > Others > Typhoid toxin

References:
Pickett CL et al. Prevalence of cytolethal distending toxin production in Campylobacter jejuni and relatedness of Campylobacter sp. cdtB gene. Infect Immun 64:2070-8 (1996) PMID:8675309
